1,6-anhydro-N-acetylmuramate degradation in Coxiella burnetii (strain Dugway 5J108-111)

Class: Amino-sugar metabolism

Member: Anhydro-N-acetylmuramic acid kinase, gene anmK (CBUD_1921), UniProt A9KEL6, EC 2.7.1.170
  1,6-anhydro-N-acetyl-beta-muramate + ATP + H2O = N-acetyl-D-muramate 6-phosphate + ADP + H(+) [RHEA:24952]
  Function: Catalyzes the specific phosphorylation of 1,6-anhydro-N-acetylmuramic acid (anhMurNAc) with the simultaneous cleavage of the 1,6-anhydro ring, generating MurNAc-6-P. Is required for the utilization of anhMurNAc either imported from the medium or derived from its own cell wall murein, and thus plays a role in cell wall recycling.
  Evidence for the pathway: by sequence model
